EC 3.2.1.11: dextranase (BRENDA) (part 2 of 5)
Reaction: Dextran + H2O = dextran fragment 1 + dextran fragment 2

Khalikova, E.; Susi, P.; Korpela, T. Microbial dextran-hydrolyzing enzymes: fundamentals and applications (2005), Microbiol. Mol. Biol. Rev., 69, 306-325.
Organisms: Achaetomiella gracilis, Ascospirella lutea, Aspergillus carneus, Cytophaga sp., Flavobacterium sp., Fusarium sp., Niallia circulans, Niallia circulans MT-G2, Sporothrix schenckii, Streptococcus mutans, Streptococcus mutans K1-R, Talaromyces aculeatus, Talaromyces funiculosus NRRL 1768, Thermoanaerobacter sp., Thermoanaerobacter sp. AB11Ad, Thermoanaerobacter sp. Rt364, Lipomyces starkeyi, Lipomyces starkeyi IGC 4047, Lipomyces starkeyi KSM 22, Paenibacillus illinoisensis, Penicillium chrysogenum, Prevotella oralis, Prevotella oralis Ig4a, Pseudomonas sp., Pseudomonas sp. UQM 733, Purpureocillium lilacinum, Purpureocillium lilacinum NRRL 895, Streptococcus sobrinus, Streptococcus sobrinus 6715, Talaromyces funiculosus
Protein: I and II [Achaetomiella gracilis]; strain ATCC 9644 [Ascospirella lutea]; dextranase I and II [Aspergillus carneus]; IGC 4047; ATCC 20825, I-IV; KSM 22 [Lipomyces starkeyi]; IGC 4047 [Lipomyces starkeyi IGC 4047]; KSM 22 [Lipomyces starkeyi KSM 22]; dextranase I, II and III [Paenibacillus illinoisensis]; Westling 1, I und II [Penicillium chrysogenum]; Ig4a [Prevotella oralis, Prevotella oralis Ig4a]; dextranase D1, dextranase D2, dextranase D3 and dextranase D4 [Pseudomonas sp., Pseudomonas sp. UQM 733]; NRRL 895 [Purpureocillium lilacinum, Purpureocillium lilacinum NRRL 895]; dextranase C and D [Streptococcus sobrinus, Streptococcus sobrinus 6715]; I und II [Talaromyces funiculosus]
Substrates and products: amylopectin + H2O -> ? [Thermoanaerobacter sp., Thermoanaerobacter sp. AB11Ad, Thermoanaerobacter sp. Rt364]; amylose + H2O -> ? [Thermoanaerobacter sp., Thermoanaerobacter sp. AB11Ad, Thermoanaerobacter sp. Rt364]; beta-fructan + H2O -> ? [Lipomyces starkeyi, Lipomyces starkeyi KSM 22, Lipomyces starkeyi IGC 4047]; dextran + H2O -> ? [Ascospirella lutea]; dextran + H2O -> isomaltotriose [Streptococcus mutans, Streptococcus mutans K1-R]; dextran + H2O -> D-glucose + isomaltose [Cytophaga sp.]; dextran + H2O -> D-glucose + isomaltotriose + isomaltose + isomaltooligosaccharide [Prevotella oralis, Prevotella oralis Ig4a]; dextran + H2O -> D-glucose + isomaltose + isomalto-oligosaccharides [Paenibacillus illinoisensis]; dextran + H2O -> d-glucose + isomaltose + isomaltotriose + ? [Fusarium sp.]; dextran + H2O -> isomalto-oligosaccharides [Lipomyces starkeyi, Sporothrix schenckii, Lipomyces starkeyi KSM 22, Lipomyces starkeyi IGC 4047]; dextran + H2O -> isomalto-oligosaccharides (dextranase D1; product: isomaltobiose-isomaltodecaose) [Pseudomonas sp., Pseudomonas sp. UQM 733]; dextran + H2O -> isomalto-oligosaccharides (dextranase D2; product: isomaltotetraose-isomaltodecaose) [Pseudomonas sp., Pseudomonas sp. UQM 733]; dextran + H2O -> isomalto-oligosaccharides + D-glucose (D4) [Pseudomonas sp., Pseudomonas sp. UQM 733]; dextran + H2O -> isomaltooligosaccharides [Aspergillus carneus]; dextran + H2O -> isomaltotriose + D-glucose [Flavobacterium sp.]; dextran derivates + H2O -> ? [Ascospirella lutea]; dextran-100 + H2O -> isomaltose [Talaromyces funiculosus, Talaromyces funiculosus NRRL 1768]; glucan + H2O -> ? [Lipomyces starkeyi, Lipomyces starkeyi KSM 22, Lipomyces starkeyi IGC 4047]; glucan + H2O -> ? (insoluble) [Niallia circulans, Niallia circulans MT-G2]; glucan + H2O -> D-glucose + isomaltose + isomaltotriose + ? (from Streptococcus sobrinus K1-R) [Achaetomiella gracilis]; glycogen + H2O -> ? [Niallia circulans, Niallia circulans MT-G2]; isolmaltodextrins + H2O -> ? [Ascospirella lutea]; isomaltodextrin + H2O -> ? [Aspergillus carneus]; laminarin + H2O -> ? [Niallia circulans, Niallia circulans MT-G2]; levan + H2O -> ? [Lipomyces starkeyi, Lipomyces starkeyi KSM 22, Lipomyces starkeyi IGC 4047]; nigeran + H2O -> ? [Niallia circulans, Niallia circulans MT-G2]; Sephadex G-100 + H2O -> ? [Penicillium chrysogenum, Lipomyces starkeyi, Cytophaga sp., Purpureocillium lilacinum, Talaromyces aculeatus, Lipomyces starkeyi KSM 22, Purpureocillium lilacinum NRRL 895, Lipomyces starkeyi IGC 4047]; Sephadex G-150 + H2O -> ? [Cytophaga sp.]; Sephadex G-200 + H2O -> ? [Penicillium chrysogenum, Cytophaga sp., Aspergillus carneus, Talaromyces funiculosus, Sporothrix schenckii, Purpureocillium lilacinum, Talaromyces aculeatus, Talaromyces funiculosus NRRL 1768, Purpureocillium lilacinum NRRL 895]; Sephadex G-25 + H2O -> ? [Penicillium chrysogenum, Talaromyces funiculosus, Purpureocillium lilacinum, Talaromyces aculeatus, Talaromyces funiculosus NRRL 1768, Purpureocillium lilacinum NRRL 895]; Sephadex G-50 + H2O -> ? [Penicillium chrysogenum, Aspergillus carneus, Talaromyces funiculosus, Sporothrix schenckii, Purpureocillium lilacinum, Talaromyces aculeatus, Talaromyces funiculosus NRRL 1768, Purpureocillium lilacinum NRRL 895]; Sephadex G-75 + H2O -> ? [Talaromyces funiculosus, Talaromyces funiculosus NRRL 1768]; starch + H2O -> ? [Niallia circulans, Thermoanaerobacter sp., Thermoanaerobacter sp. AB11Ad, Thermoanaerobacter sp. Rt364, Niallia circulans MT-G2]; streptococcal glucan + H2O -> ? [Streptococcus mutans, Streptococcus mutans K1-R]
Metals and ions: Ca2+ (no effect to enzyme stability) [Talaromyces funiculosus]; Fe3+ (no effect to enzyme stability) [Talaromyces funiculosus]
Inhibitors (-): 2-mercaptoethanol [Talaromyces funiculosus]; 4-chloromercuribenzoate [Flavobacterium sp.]; Ag+ [Talaromyces aculeatus]; Ba2+ (partial inhibition) [Fusarium sp., Purpureocillium lilacinum]; Cd2+ [Niallia circulans]; Co2+ [Flavobacterium sp.]; Cu2+ [Achaetomiella gracilis, Flavobacterium sp., Niallia circulans, Talaromyces aculeatus]; Cu2+ (partial inhibition) [Purpureocillium lilacinum]; EDTA [Flavobacterium sp., Niallia circulans]; Fe3+ [Achaetomiella gracilis, Flavobacterium sp., Talaromyces aculeatus]; Hg2+ [Achaetomiella gracilis, Flavobacterium sp., Talaromyces aculeatus, Talaromyces funiculosus]; Mn2+ [Talaromyces aculeatus]; not inhibited by Mn2+, Co2+, Zn2+, Ni2+, PCMB and EDTA [Aspergillus carneus]; stable to EDTA [Fusarium sp., Streptococcus mutans]; not inhibited by dithiothreitol, 2-mercaptoethanol and EDTA [Lipomyces starkeyi]; stable to Cu2+, Fe3+, Mg2+, Zn2+, EDTA and iodoacetamide [Prevotella oralis]; stable to iodoacetate, PCMB and EDTA [Purpureocillium lilacinum]; not inhibited by Mn2+, Co2+, Al3+, Mg2+ and EDTA [Sporothrix schenckii]; Ni2+ [Niallia circulans]; Pb2+ (partial inhibition) [Fusarium sp.]; PCMB [Talaromyces aculeatus]; SDS [Achaetomiella gracilis]; Zn2+ [Flavobacterium sp., Niallia circulans, Talaromyces aculeatus]
Localisation: extracellular [Penicillium chrysogenum, Lipomyces starkeyi, Niallia circulans, Flavobacterium sp., Streptococcus mutans, Prevotella oralis, Cytophaga sp., Fusarium sp., Aspergillus carneus, Talaromyces funiculosus, Sporothrix schenckii, Streptococcus sobrinus, Purpureocillium lilacinum, Achaetomiella gracilis, Thermoanaerobacter sp., Ascospirella lutea, Talaromyces aculeatus, Paenibacillus illinoisensis]; extracellular (dextranase D1 and D2) [Pseudomonas sp.]; intracellular (dextranase D4) [Pseudomonas sp.]
Post-translational modification: glycoprotein [Talaromyces funiculosus]
Molecular weight: 23000 Da [Lipomyces starkeyi]; 26500 Da [Talaromyces funiculosus, Purpureocillium lilacinum]; 41000 Da [Talaromyces funiculosus]; 44000 Da [Prevotella oralis, Ascospirella lutea]; 50100 Da (dextranase II) [Penicillium chrysogenum]; 55800 Da (dextranase I) [Penicillium chrysogenum]; 60000 Da [Cytophaga sp.]; 65000 Da (dextranase IV) [Lipomyces starkeyi]; 68000 Da (dextranase III) [Lipomyces starkeyi]; 69000 Da [Fusarium sp.]; 71000 Da (dextranase I) [Aspergillus carneus]; 71000 Da (dextranase II) [Lipomyces starkeyi]; 71000 Da (II) [Achaetomiella gracilis]; 74000 Da (dextranase I) [Lipomyces starkeyi]; 76000 Da (dextranase I) [Paenibacillus illinoisensis]; 77000 Da (I) [Achaetomiella gracilis]; 79000 Da [Sporothrix schenckii]; 89000 Da (dextranase II) [Paenibacillus illinoisensis]; 100000 Da [Lipomyces starkeyi]; 110000 Da (dextranase III) [Paenibacillus illinoisensis]; 114000 Da [Pseudomonas sp., Flavobacterium sp.]; 140000 Da [Thermoanaerobacter sp.]; 160000 Da (dextranase D) [Streptococcus sobrinus]; 175000 Da (dextranase C) [Streptococcus sobrinus]
pH optimum: 4-6 [Ascospirella lutea]; 4.5-5.5 [Talaromyces funiculosus]; 4.5-5.5 (dextranase D1) [Pseudomonas sp.]; 4.5-7.5 (dextranase D2) [Pseudomonas sp.]; 4.8 (dextranase I and II) [Penicillium chrysogenum]; 5 [Lipomyces starkeyi, Sporothrix schenckii]; 5-5.5 [Aspergillus carneus]; 5-6 [Thermoanaerobacter sp., Talaromyces aculeatus]; 5-6.5 [Cytophaga sp.]; 5.2 (dextranase D) [Streptococcus sobrinus]; 5.4 (dextranase C) [Streptococcus sobrinus]; 5.5 [Streptococcus mutans, Prevotella oralis, Achaetomiella gracilis, Thermoanaerobacter sp.]; 5.5 (dextranase D4) [Pseudomonas sp.]; 5.5-5.8 [Purpureocillium lilacinum]; 6 [Talaromyces funiculosus]; 6.2-6.7 [Niallia circulans]; 6.5 [Fusarium sp.]; 6.8 [Paenibacillus illinoisensis]; 7 [Flavobacterium sp.]
pH range: 5.5-11 [Achaetomiella gracilis]
Temperature optimum: 35 °C [Niallia circulans, Flavobacterium sp., Streptococcus mutans, Fusarium sp.]; 36 °C [Streptococcus sobrinus]; 40-45 °C [Purpureocillium lilacinum]; 40-45 °C (dextranase D2) [Pseudomonas sp.]; 45 °C [Lipomyces starkeyi]; 50 °C [Lipomyces starkeyi, Cytophaga sp., Talaromyces funiculosus, Ascospirella lutea, Paenibacillus illinoisensis]; 50 °C (dextranase I and II) [Penicillium chrysogenum]; 50-60 °C [Talaromyces aculeatus]; 55 °C (dextranase D1) [Pseudomonas sp.]; 58 °C (dextranase D4) [Pseudomonas sp.]; 60 °C [Aspergillus carneus]; 65 °C [Achaetomiella gracilis]; 70 °C [Thermoanaerobacter sp.]; 80 °C [Thermoanaerobacter sp.]
Temperature range: below 50°C [Achaetomiella gracilis]; 55 °C (35% activity) [Cytophaga sp.]; 60 °C (4% activity) [Cytophaga sp.]; 65 °C (0% activity) [Cytophaga sp.]
pI: 3.98 (dextranase I) [Talaromyces funiculosus]; 4 [Cytophaga sp.]; 4 (dextranase III) [Paenibacillus illinoisensis]; 4.1 [Ascospirella lutea]; 4.12 (dextranase I) [Aspergillus carneus]; 4.19 (dextranase II) [Talaromyces funiculosus]; 4.2 (dextranase II) [Paenibacillus illinoisensis]; 4.35 (dextranase II) [Aspergillus carneus]; 4.5 [Flavobacterium sp., Prevotella oralis]; 4.6 [Fusarium sp., Talaromyces funiculosus]; 4.75 (dextranase II) [Penicillium chrysogenum]; 4.9 (dextranase I) [Penicillium chrysogenum]; 4.95 (dextranase I) [Paenibacillus illinoisensis]; 5.4 [Lipomyces starkeyi]; 5.6 (dextranase I) [Lipomyces starkeyi]; 5.7 (II) [Achaetomiella gracilis]; 5.8 (dextranase II) [Lipomyces starkeyi]; 5.9 (dextranase III) [Lipomyces starkeyi]; 6 [Lipomyces starkeyi]; 6.1 (dextranase IV) [Lipomyces starkeyi]; 6.2 (I) [Achaetomiella gracilis]; 6.9-7.3 (dextranase D4) [Pseudomonas sp.]
pH stability: 2-7.5 (stable at 22°C for 72 h) [Lipomyces starkeyi]; 2.5-6 (stable at 25°C for 72 min) [Lipomyces starkeyi]; 3.5-7.5 [Lipomyces starkeyi]; 3.5-7 (stable to 24 h incubation at 30°C) [Ascospirella lutea]; 4-8.8 (20% activity, 0% activity at pH 2.5 and 11.0) [Cytophaga sp.]; 4.5-9 (stable for 24 h at 30°C) [Aspergillus carneus]; 4.5-4.75 (half-life at 55°C is 18 min) [Sporothrix schenckii]; 4.5-5.6 (stable for 2 months) [Talaromyces aculeatus]; 4.5-11.8 (stable at 4°C for 24 h) [Fusarium sp.]; 4.8-9 (stable at 0-37°C for 24 h) [Purpureocillium lilacinum]; 5-7 (stable at 4°C for at least 1 year) [Talaromyces funiculosus]; 5 (stable 15 min incubation below 50°C) [Ascospirella lutea]; 5 (stable during 12 h at 75°C) [Thermoanaerobacter sp.]; 5.5-7.5 (stable on 60 min incubation at 37°C) [Talaromyces funiculosus]
Thermal stability: below 45°C stable for 10 min at pH 6.5 [Fusarium sp.]; below 50°C stable for 15 min at pH 5.5 [Aspergillus carneus]; below 50°C stable for 3 min at pH 5.5 [Lipomyces starkeyi]; plateau of tolerance to higher temperatures up to 44°C, at higher temperatures rapid decrease of activity [Streptococcus sobrinus]; 37 °C (stable for 24 h at pH 4.8-9.0) [Purpureocillium lilacinum]; 4 °C (stable for 24 h above pH 6.5-12) [Flavobacterium sp.]; 35 °C (stable for 10 min) [Flavobacterium sp.]; 40 °C (D4, stable at 40°C and less for 1h at pH 5.5) [Pseudomonas sp.]; 40 °C (stable 30 min incubation at pH 6.0) [Talaromyces funiculosus]; 43 °C (D2, activity decreases after 1h at pH 5.5) [Pseudomonas sp.]; 50 °C (after 48 h at pH 5.0 enzyme retaines 30% activity) [Lipomyces starkeyi]; 50 °C (stable for 60 min at pH below 6.0) [Talaromyces aculeatus]; 50 °C (stable in solutions at temperatures less than 50°C) [Paenibacillus illinoisensis]; 51 °C (dextranase D1, stable for 1 h at pH 5.5) [Pseudomonas sp.]; 55 °C (rapidly inactivated above) [Talaromyces funiculosus]; 75 °C (half-life is 6.5 h at pH 5.0 in the absence of dextran) [Cytophaga sp., Thermoanaerobacter sp.]; 75 °C (stable during 12 h at pH 5.0) [Thermoanaerobacter sp.]; 80 °C (half-life is 2 h at pH 5.0 in the absence of dextran) [Cytophaga sp., Thermoanaerobacter sp.]
Stability: Ca2+, Mn2+, Fe3+, Ni2+, Co2+, Sr2+, Cu2+, EDTA have no effect to enzyme stability [Ascospirella lutea]
Organic solvents: Acetone (stable in acetone) [Talaromyces funiculosus]; Methanol (stable in methanol) [Talaromyces funiculosus]
Application: drug development (fractionated dextrans possess commercial interest in cosmetics, drug formulations, vaccines, cryoprotectants) [Paenibacillus illinoisensis]; medicine (treatment of dental plaque) [Paenibacillus illinoisensis]; nutrition (sugar industry, stabilizers in food industry) [Paenibacillus illinoisensis]

Finnegan, P.M.; Brumbley, S.M.; OShea, M.G.; Nevalainen, H.; Bergquist, P.L. Diverse dextranase genes from Paenibacillus species (2005), Arch. Microbiol., 183, 140-147.
Organisms: Paenibacillus sp., Paenibacillus sp. Dex40-8
Protein: and strain Dex50-2 [Paenibacillus sp., Paenibacillus sp. Dex40-8]
Substrates and products: blue dextran + H2O -> ? [Paenibacillus sp., Paenibacillus sp. Dex40-8]
Molecular weight: 68300 Da (dex2 gene from strain Dex50-2, calculated from sequence analysis) [Paenibacillus sp.]; 80800 Da (dex1 gene from strain Dex40-8, calculated from sequence analysis) [Paenibacillus sp.]; 100100 Da (dex1 gene from strain Dex50-2, calculated from sequence analysis) [Paenibacillus sp.]
pH optimum: 6-6.5 (dex2 from strain Dex50-2) [Paenibacillus sp.]; 7-7.5 (dex1 from strain Dex40-8) [Paenibacillus sp.]; 7 (dex1 from strain Dex50-2) [Paenibacillus sp.]
pH range: 6.5-8 (dex1 from strain Dex40-8, higher than 80% maximal activity) [Paenibacillus sp.]
Temperature optimum: 35-40 °C (dex1 from strain Dex40-8 and dex2 from strain Dex50-2,inactive above 50°C) [Paenibacillus sp.]; 45 °C (dex1 from strain Dex50-2) [Paenibacillus sp.]
Cloning: dex1 gene from strain Dex40-8 and strain Dex50-2, expression in Escherichia coli TOP10F [Paenibacillus sp.]
Purification: isolated from australian sugarcane-mill samples [Paenibacillus sp.]

Hayacibara, M.F.; Koo, H.; Vacca-Smith, A.M.; Kopec, L.K.; Scott-Anne, K.; Cury, J.A.; Bowen, W.H. The influence of mutanase and dextranase on the production and structure of glucans synthesized by streptococcal glucosyltransferases (2004), Carbohydr. Res., 339, 2127-2137.
Organisms: Talaromyces aculeatus
Substrates and products: enzyme influences glucan synthesis, linkage remodeling and branching
Application: medicine (present in the biofilm known as dental plaque)

Finnegan, P.M.; Brumbley, S.M.; OShea, M.G.; Nevalainen, H.; Bergquist, P.L. Isolation and characterization of genes encoding thermoactive and thermostable dextranases from two thermotolerant soil bacteria (2004), Curr. Microbiol., 49, 327-333.
Organisms: Paenibacillus sp., Paenibacillus sp. Dex70-1B
Protein: andstrain Dex70-34 [Paenibacillus sp., Paenibacillus sp. Dex70-1B]
Substrates and products: blue dextran + H2O -> ? [Paenibacillus sp., Paenibacillus sp. Dex70-1B]
Molecular weight: 68600 Da (dex1 gene from Dex70-1B, calculated from sequence analysis) [Paenibacillus sp.]; 69200 Da (dex1 gene from Dex70-34, calculated from sequence analysis) [Paenibacillus sp.]
pH optimum: 5.5-6 [Paenibacillus sp.]
Temperature optimum: 60 °C (enzyme retains more than 70% maximal activity after incubation at 57°C for 9.5 h in the absence of substrate) [Paenibacillus sp.]
Cloning: dex1 gene from Dex70-1B and Dex70-34, expression in Escherichia coli TOP10F [Paenibacillus sp.]
Purification: isolated from garden compost [Paenibacillus sp.]

Finnegan, P.M.; Brumbley, S.M.; OShea, M.G.; Nevalainen, K.M.; Bergquist, P.L. Paenibacillus isolates possess diverse dextran-degrading enzymes (2004), J. Appl. Microbiol., 97, 477-485.
Organisms: Paenibacillus sp.
Protein: 15 isolates with dextranolytic activity
Molecular weight: 70000-120000 Da (blue dextran in activity gels)
Temperature optimum: 40-45 °C
Purification: 11 isolates at 40 or 50°C, 3 isolates purified at 60°C

Igarashi, T.; Asaga, E.; Goto, N. Roles of Streptococcus mutans dextranase anchored to the cell wall by sortase (2004), Oral Microbiol. Immunol., 19, 102-105.
Organisms: Streptococcus mutans
Localisation: cell wall
Application: medicine (enzyme plays a role in controlling both the adhesive properties of extracellular glucan and the ability to utilize extracellular glucan as a nutrient source)
Names used: Dex

Eggleston, G.; Monge, A. Optimization of sugarcane factory application of commercial dextranases (2005), Process Biochem., 40, 1881-1894.
Organisms: Achaetomiella gracilis, Chaetomium erraticum
Protein: concentrated dextranase 1 and non-concentrated dextranase 3 [Achaetomiella gracilis]; concentrated dextranase 2 and non-concentrated dextranase 4 [Chaetomium erraticum]
Substrates and products: dextran + H2O -> ? [Chaetomium erraticum]
Specific activity: 60603.3 dextranase units/mg, concentrated dextranase 1, one dextranase unit is the amount of enzyme that degrades dextran to produce reducing sugar equivalent to 1 mg maltose per h per g at 40°C and pH 5.4 [Achaetomiella gracilis]; 6356.3 dextranase units/mg, one unitis the amount of enzyme that degrades dextran to produce reducing sugar equivalent to 1 mg maltose per h per g at 40°C and pH 5.4 [Chaetomium erraticum]; 8290.8 dextranase units/mg, concentrated dextranase 3, factory 2, amount of enzyme that degrades dextran to produce reducing sugar equivalent to 1 mg maltose per h per g at 40°C and pH 5.4 [Achaetomiella gracilis]; 8402.8 dextranase units/mg, concentrated dextranase 3, factory 1, amount of enzyme that degrades dextran to produce reducing sugar equivalent to 1 mg maltose per h per g at 40°C and pH 5.4 [Achaetomiella gracilis]
pH optimum: 5.4-5.8 (in juice, syrups are less optimal than juices) [Achaetomiella gracilis, Chaetomium erraticum]
Temperature optimum: 43.3-54.4 °C [Achaetomiella gracilis, Chaetomium erraticum]
Temperature range: 50-60 °C (non-concentrated dextranase 4) [Chaetomium erraticum]; 50-75 °C (concentrated dextranase 1) [Achaetomiella gracilis]; 55-60 °C (concentrated dextranase 2) [Chaetomium erraticum]; 55-60 °C (concentrated dextranase 3) [Achaetomiella gracilis]
Stability: non-concentrated dextranase unstable at refridgerator temperatures [Achaetomiella gracilis, Chaetomium erraticum]
Storage: 23-27°C in the dark [Achaetomiella gracilis, Chaetomium erraticum]; non-concentrated dextranase very unstable at storage in a refrigeerator [Achaetomiella gracilis]
Application: agriculture (sugar manufacture) [Achaetomiella gracilis, Chaetomium erraticum]

Kang, H.K.; Kim, S.H.; Park, J.Y.; Jin, X.J.; Oh, D.K.; Kang, S.S.; Kim, D. Cloning and characterization of a dextranase gene from Lipomyces starkeyi and its expression in Saccharomyces cerevisiae (2005), Yeast, 22, 1239-1248.
Organisms: Lipomyces starkeyi, Lipomyces starkeyi KSM22
Substrates and products: dextran + H2O -> ? [Lipomyces starkeyi, Lipomyces starkeyi KSM22]; inulin + H2O -> ? (7% activity compared to dextran) [Lipomyces starkeyi, Lipomyces starkeyi KSM22]; levan + H2O -> ? (4% activity compared to dextran) [Lipomyces starkeyi, Lipomyces starkeyi KSM22]; mutan + H2O -> ? (8% activity compared to dextran) [Lipomyces starkeyi, Lipomyces starkeyi KSM22]; soluble starch + H2O -> ? (22% activity compared to dextran) [Lipomyces starkeyi, Lipomyces starkeyi KSM22]
Metals and ions: AgNO3 (1 mM, 71% activity compared to control without any metal ion) [Lipomyces starkeyi]; AlCl3 (1 mM, 96% activity compared to control without any metal ion) [Lipomyces starkeyi]; BaCl2 (1 mM, 90% activity compared to control without any metal ion) [Lipomyces starkeyi]; CaCl2 (1 mM, 94% activity compared to control without any metal ion) [Lipomyces starkeyi]; CdCl2 (1 mM, 87% activity compared to control without any metal ion) [Lipomyces starkeyi]; CoCl2 (1 mM, 101% activity compared to control without any metal ion) [Lipomyces starkeyi]; CuCl2 (1 mM, 107% activity compared to control without any metal ion) [Lipomyces starkeyi]; FeCl3 (1 mM, 96% activity compared to control without any metal ion) [Lipomyces starkeyi]; HgCl2 (1 mM, 73% activity compared to control without any metal ion) [Lipomyces starkeyi]; KCl (1 mM, 91% activity compared to control without any metal ion) [Lipomyces starkeyi]; LiCl (1 mM, 91% activity compared to control without any metal ion) [Lipomyces starkeyi]; MgCl2 (1 mM, 95% activity compared to control without any metal ion) [Lipomyces starkeyi]; MnCl2 (1 mM, 71% activity compared to control without any metal ion) [Lipomyces starkeyi]; NaCl (1 mM, 94% activity compared to control without any metal ion) [Lipomyces starkeyi]; NiSO4 (1 mM, 101% activity compared to control without any metal ion) [Lipomyces starkeyi]; RbCl (1 mM, 95% activity compared to control without any metal ion) [Lipomyces starkeyi]; SDS (1 mM, 94% activity compared to control without any metal ion) [Lipomyces starkeyi]; SnCl2 (1 mM, 101% activity compared to control without any metal ion) [Lipomyces starkeyi]; ZnCl2 (1 mM, 102% activity compared to control without any metal ion) [Lipomyces starkeyi]
Activators (+): CoCl2 (1 mM, 101% activity compared to control without any metal ion) [Lipomyces starkeyi]; CuCl2 (1 mM, 107% activity compared to control without any metal ion) [Lipomyces starkeyi]; NiSO4 (1 mM, 101% activity compared to control without any metal ion) [Lipomyces starkeyi]; SnCl2 (1 mM, 101% activity compared to control without any metal ion) [Lipomyces starkeyi]; ZnCl2 (1 mM, 102% activity compared to control without any metal ion) [Lipomyces starkeyi]
Inhibitors (-): AgNO3 (1 mM, 71% activity compared to control without any metal ion) [Lipomyces starkeyi]; AlCl3 (1 mM, 96% activity compared to control without any metal ion) [Lipomyces starkeyi]; BaCl2 (1 mM, 90% activity compared to control without any metal ion) [Lipomyces starkeyi]; CaCl2 (1 mM, 94% activity compared to control without any metal ion) [Lipomyces starkeyi]; CdCl2 (1 mM, 87% activity compared to control without any metal ion) [Lipomyces starkeyi]; FeCl3 (1 mM, 96% activity compared to control without any metal ion) [Lipomyces starkeyi]; HgCl2 (1 mM, 73% activity compared to control without any metal ion) [Lipomyces starkeyi]; KCl (1 mM, 91% activity compared to control without any metal ion) [Lipomyces starkeyi]; LiCl (1 mM, 91% activity compared to control without any metal ion) [Lipomyces starkeyi]; MgCl2 (1 mM, 95% activity compared to control without any metal ion) [Lipomyces starkeyi]; MnCl2 (1 mM, 71% activity compared to control without any metal ion) [Lipomyces starkeyi]; NaCl (1 mM, 94% activity compared to control without any metal ion) [Lipomyces starkeyi]; RbCl (1 mM, 95% activity compared to control without any metal ion) [Lipomyces starkeyi]; SDS (1 mM, 94% activity compared to control without any metal ion) [Lipomyces starkeyi]
pH optimum: 6 [Lipomyces starkeyi]
pH range: 4-8 (marked decrease of activity above pH 8 and below pH 4) [Lipomyces starkeyi]
Temperature optimum: 37 °C [Lipomyces starkeyi]
Temperature range: 28-40 °C (marked decrease of activity above 40°C and below 28°C) [Lipomyces starkeyi]
Cloning: isoenzyme lsd1, expression in Saccharomyces cerevisiae INVSc1 [Lipomyces starkeyi]
Names used: LSD1 [Lipomyces starkeyi]

Millson, S.H.; Evans, I.H. Multiple dextranases from the yeast Lipomyces starkeyi (2007), Antonie van Leeuwenhoek, 92, 399-404.
Organisms: Lipomyces starkeyi, Lipomyces starkeyi NCYC 1436, Penicillium sp.
Protein: NCYC 1436 [Lipomyces starkeyi, Lipomyces starkeyi NCYC 1436]
Substrates and products: dextran + H2O -> ? [Lipomyces starkeyi, Penicillium sp., Lipomyces starkeyi NCYC 1436]
Subunits: 1 * 62000, SDS-PAGE [Penicillium sp.]; 1 * 66000, SDS-PAGE, 1 * 68000, SDS-PAGE, 1 * 78000, SDS-PAGE [Lipomyces starkeyi]
Molecular weight: 62000 Da (1 * 62000, SDS-PAGE) [Penicillium sp.]; 66000 Da (1 * 66000, SDS-PAGE, 1 * 68000, SDS-PAGE, 1 * 78000, SDS-PAGE) [Lipomyces starkeyi]; 68000 Da (1 * 66000, SDS-PAGE, 1 * 68000, SDS-PAGE, 1 * 78000, SDS-PAGE) [Lipomyces starkeyi]; 78000 Da (1 * 66000, SDS-PAGE, 1 * 68000, SDS-PAGE, 1 * 78000, SDS-PAGE) [Lipomyces starkeyi]
pI: 3.5 (isoelectric focusing, isoenzyme 7) [Lipomyces starkeyi]; 3.9 (isoelectric focusing, isoenzyme 6) [Lipomyces starkeyi]; 4.2 (isoelectric focusing, isoenzyme 5) [Lipomyces starkeyi]; 4.7 (isoelectric focusing, isoenzyme 2) [Penicillium sp.]; 4.8 (isoelectric focusing, isoenzyme 4) [Lipomyces starkeyi]; 4.9 (isoelectric focusing, isoenzyme 1) [Penicillium sp.]; 4.9 (isoelectric focusing, isoenzyme 3) [Lipomyces starkeyi]; 5 (isoelectric focusing, isoenzyme 2) [Lipomyces starkeyi]; 5.3 (isoelectric focusing, isoenzyme 1) [Lipomyces starkeyi]

Hild, E.; Brumbley, S.M.; OShea, M.G.; Nevalainen, H.; Bergquist, P.L. A Paenibacillus sp. dextranase mutant pool with improved thermostability and activity (2007), Appl. Microbiol. Biotechnol., 75, 1071-1078.
Organisms: Paenibacillus sp.
Protein: Q6VUG7
Substrates and products: dextran + H2O -> ?
Variants: dexI mutants with improved thermostability. In terms of their relative specific activity towards dextran, noticeable differences among mutants showing increased, similar or reduced enzyme activity as compared to wild-type
Temperature optimum: 60 °C (temperature optima of mutants are similar to that of the wild-type)
Cloning: wild-type dex1 gene directly cloned into NotI and XbaI sites of pEH75 and transformed into Escherichia coli Mach1TM-T1 cells. Dex1 coding regions from wild-type and thermostable mutants PCR-amplified from pEH75 and cloned into pET-45b(+) and transformed into Escherichia coli expression host BL21(DE3)
Purification: N-terminal His-tag purified enzyme

Aslan, Y.; Tanriseven, A. Immobilization of Penicillium lilacinus dextranase to produce isomaltooligosaccharides from dextran (2007), Biochem. Eng. J., 34, 8-12.
Organisms: Purpureocillium lilacinum
Substrates and products: dextran + H2O -> isomaltooligosaccharides (immobilized enzyme)
Activators (+): highest immobilization efficiency at 200 mg Eupergit C with a ratio of activity of immobilized enzyme to the activity of soluble enzyme of 90%, higher amounts of Eupergit C yield lower immobilization efficiency. Immobilization duration increases immobilization efficiency
pH optimum: optimum pH for activity 4.5-5.5 is not affected by immobilization
Temperature optimum: ranges for both soluble or immobilized enzyme between 30-35°C
pH stability: immobilized enzyme is more stable in lower pH (3.5-4.0) and higher pH (6.0-7.5) ranges
Thermal stability: immobilized enzyme is more stable at high temperatures

Erhardt, F.A.; Kuegler, J.; Chakravarthula, R.R.; Joerdening, H.J. Co-Immobilization of dextransucrase and dextranase for the facilitated synthesis of isomalto-oligosaccharides: Preparation, characterization and modeling (2008), Biotechnol. Bioeng., 100, 673-683.
Organisms: Talaromyces aculeatus
Protein: ATCC 10409
Substrates and products: dextran + H2O -> ?
Inhibitors (-): degree of enzyme inactivation declines with increasing ratio dextranase per dextranase adsorbate bentonite, at a ratio below 0.5: (w/w) only one half of the initial activity is retained
kcat: 760 s-1 for Dextran (dextranase I); 2230 s-1 for Dextran (dextranase II)
Specific activity: 770 µmol/min/mg (dextranase I); 1670 µmol/min/mg (dextranase II)
Molecular weight: 59000 Da (dextranase I, SDS-PAGE); 80000 Da (dextranase II, SDS-PAGE)
pH optimum: 4.6 (dextranase II); 5 (dextranase I)
Storage: -20°C, dextranase II stable for 560 days
Purification: by SEC
Names used: 1,6-alpha-D-glucan-6-glucanohydrolase; dextranase I; dextranase II; endo-dextranase

Li, X.; Millson, S.H.; Coker, R.D.; Evans, I.H. Cloning and expression of Penicillium minioluteum dextranase in Saccharomyces cerevisiae and its exploitation as a reporter in the detection of mycotoxins (2006), Biotechnol. Lett., 28, 1955-1964.
Organisms: Talaromyces minioluteus, Talaromyces minioluteus IMI068219
Protein: Dex1 (Q27JJ3) [Talaromyces minioluteus, Talaromyces minioluteus IMI068219]
Substrates and products: (4,4-difluoro-5,7-dimethyl-4-bora-3a,4a-diaza-sindacene-3-propionic acid, succinimidyl ester)-quenched dextran + H2O -> ? [Talaromyces minioluteus, Talaromyces minioluteus IMI068219]
Inhibitors (-): aflatoxin B1 (inhibits dextranase activities of CYP3A4-expressing cultures, maximum inhibition of 22% at 2 microg/ml. Only negligibly inhibits strain INVSC1 expressing dextranase) [Talaromyces minioluteus]; aflatoxin G1 (substantially less inhibitory towards dextranase activities of CYP3A4-expressing cultures than aflatoxin B1, showing a maximum inhibition of about 12% at 2 microg/ml, whereas strain INVSC1 expressing dextranase is only marginally inhibited) [Talaromyces minioluteus]; no significant inhibition of dextranase activities of CYP3A4-expressing cultures and strain INVSC1 at concentrations of 2, 20, 200, and 2000 ng/ml by deoxynivalenol, fumonisin B1, and ochratoxin A [Talaromyces minioluteus]; T-2 toxin (100% inhibition at 10 microg/ml of dextranase activities of CYP3A4-expressing cultures and strain INVSC1) [Talaromyces minioluteus]
Cloning: expressed in Saccharomyces cerevisiae INVSc1 via fusion of the DNA segment encoding the mature dextranase protein with alpha-factor signal sequence, and insertion into the GAL1-controlled expression vector pYES2/CT (construction of the four dextranase-expressing plasmids pYES2/CT-dex, pYES2/CT-dex-tag, pYES2/CT-alphaF-dex(m) and pYES2/CT-alphaF-dex(m)-tag). Dextranase construct pYESCT2-alphaF-dex(m) introduced into a strain of Saccharomyces cerevisiae expressing the human cytochrome P4503A4 (CYP3A4) and the cognate reductase [Talaromyces minioluteus]

Ahmad, S.; Tester, R.F.; Corbett, A.; Karkalas, J. Dextran and 5-aminosalicylic acid (5-ASA) conjugates: synthesis, characterisation and enzymic hydrolysis (2006), Carbohydr. Res., 341, 2694-2701.
Organisms: Penicillium sp., Penicillium sp. D5884
Substrates and products: dextran + H2O -> ? (extent of hydrolysis of 5-aminosalicylic acid-dextran conjugates (secondary amines) by dextranase is in part controlled by the degree of oxidation and by the amount of conjugated 5-aminosalicylic acid. Less oxidised dextrans (12%) conjugating proportionally less 5-aminosalicylic acid are successfully hydrolysed by dextranase) [Penicillium sp., Penicillium sp. D5884]; dextrans with a maximum degree of oxidation (93%) giving maximum conjugation of 5-aminosalicylic acid are resistant to dextranase hydrolysis [Penicillium sp., Penicillium sp. D5884]
Application: medicine (less oxidised dextrans conjugating proportionally less 5-aminosalicylic acid successfully hydrolysed by dextranase, suggest their potential applications for the treatment of Crohns disease in the distal ileum and proximal colon) [Penicillium sp.]

Erhardt, F.A.; Joerdening, H.J. Immobilization of dextranase from Chaetomium erraticum (2007), J. Biotechnol., 131, 440-447.
Organisms: Chaetomium erraticum
Substrates and products: dextran + H2O -> ?
Activators (+): bentonite carriers exhibit high monolayer protein and activity loads at pH 4.0 and after pH-shift to 5.4. If dextranase is adsorbed at pH 4.1 and hydroxyapatite is washed several times with buffer at pH 5.4 reveals highest activity yield so far (28%). Other selected carriers used are hydroxyapatite and Streamline DEAE. In general, immobilization yields are low and in case of DEAE the rather high particle size is problematic. Porous Eupergit differs only moderately in activity using low molecular weight substrate, whereas macroporous Eupergit reveals enhanced activity for high molecular weight substrates. Activation of the carbohydrate moiety of dextranase by metaperiodate results in active silica gels, whereas the activation of alginate via Woodwards reagent K exhibits extremely low activities
Inhibitors (-): for successful adsorption, enzyme to bentonite ratios greater than 0.4 (w/w) have to be used as lower ratios lead to 90% enzyme inactivation due to bentonite contact
KM: KM-values of soluble and adsorbed enzymes do not differ significantly
pH optimum: 5.4 (soluble and adsorbed enzyme)
Names used: endo-dextranase